CPEB2-DT (Homo sapiens): relations recorded in Comparative Toxicogenomics Database

CPEB2-DT is affected by 17beta-estradiol [PMID 31614463]; aflatoxin B1 [PMID 32234424]; bisphenol A [PMID 31601247]; fulvestrant [PMID 31601247].